Protoheme biosynthesis in Chlamydia trachomatis serovar A (strain ATCC VR-571B / DSM 19440 / HAR-13)

Class: Porphyrin-containing compound metabolism

Sub-pathway: protoheme from protoporphyrin-IX
Step 1 of 1: Ferrochelatase, gene hemH (CTA_0532), UniProt Q3KLL2, EC 4.98.1.1
  heme b + 2 H(+) = protoporphyrin IX + Fe(2+) [RHEA:22584]
  Location: Cytoplasm
  Function: Catalyzes the ferrous insertion into protoporphyrin IX.
  Evidence for the pathway: by sequence model
